UBAP1L (Homo sapiens): relations recorded in Comparative Toxicogenomics Database
Pathway Commons computed the links between genes from records about chemicals. Many just mean that two genes share a chemical or a treatment in the cited papers.

UBAP1L has its expression controlled by INS [PMID 28628672].
UBAP1L is affected by 3-isobutyl-1-methyl-7H-xanthine [PMID 28628672]; 4,4'-sulfonyldiphenol [PMID 28628672]; aflatoxin B1 [PMID 30157460]; aristolochic acid A [PMID 33212167]; bisphenol A [PMID 25181051, 28628672, 31601247, 36232920]; bisphenol F [PMID 28628672]; cisplatin [PMID 27392435]; clothianidin [PMID 29044138, 31626844]; dexamethasone [PMID 28628672]; fulvestrant [PMID 31601247]; indometacin [PMID 28628672]; melphalan [PMID 22363485]; quercetin [PMID 21632981]; silicon dioxide [PMID 25895662]; tris(2-butoxyethyl) phosphate [PMID 29024780].